Reaction: L-Proline + O2 + 2-Oxoglutarate <-> CO2 + Succinate + trans-4-Hydroxy-L-proline (SABIO-RK)

Arabidopsis thaliana: procollagen-proline dioxygenase (EC 1.14.11.2), P4H1 (Q9ZW86). Source: Cloning and characterization of a low molecular weight prolyl 4-hydroxylase from Arabidopsis thaliana. Effective hydroxylation of proline-rich, collagen-like, and hypoxia-inducible transcription factor alpha-like peptides (PMID 11976332).
  - 2-Oxoglutarate + L-Proline + O2 => Succinate + trans-4-Hydroxy-L-proline + CO2; cofactor Fe2+, L-Ascorbate; recombinant; pH 7.8, 30 °C; concentration(2-Oxoglutarate) 0.0001 M, Km(Fe2+) 1.6e-05 M, concentration(L-Ascorbate) 0.001 M
  - 2-Oxoglutarate + O2 + L-Proline => Succinate + CO2 + trans-4-Hydroxy-L-proline; cofactor L-Ascorbate, Fe2+; recombinant; pH 7.8, 30 °C; concentration(Fe2+) 5e-05 M, Km(2-Oxoglutarate) 0.00013 M, concentration(L-Ascorbate) 0.001 M
  - 2-Oxoglutarate + L-Proline + O2 => CO2 + Succinate + trans-4-Hydroxy-L-proline; cofactor Fe2+, L-Ascorbate; recombinant; pH 7.8, 30 °C; Km(L-Ascorbate) 0.0003 M, concentration(Fe2+) 5e-05 M, concentration(2-Oxoglutarate) 0.0001 M